Caption: The three pathways for trehalose synthesis in C. glutamicum and M. tuberculosis. The otsBA pathway leads to trehalose from glucose-6-phosphate (glucose-6-P) through the intermediates UDP-glucose and trehalose-6-phosphate (trehalose-6-P). In the treYZ pathway, isomerization and hydrolysis of a α(1-4)glucan leads to trehalose. The synthesis of such glucans proceeds in a way fairly similar to the otsBA pathway, with ADP-glucose as the glucosyl donor. Finally, the treS pathway leads to trehalose after isomerization of maltose.
Paper: Overproduction of Trehalose: Heterologous Expression of Escherichia coli Trehalose-6-Phosphate Synthase and Trehalose-6-Phosphate Phosphatase in Corynebacterium glutamicum. Leandro Padilla, et al. Appl Environ Microbiol. 2004 Jan;70(1):370-376. PMC321289, F1
Pathway figure: The three pathways for trehalose synthesis in C
